Possible Homo sapiens genes, matched automatically to the figure's text: PRKCG, VHL, HIF3A, HIF1A, EPAS1

Caption: A hypoxia-driven pathway for lung cancer. Under normal conditions, E3 ubiquitin ligase von Hippel-Lindau (VHL) labels hypoxia-inducible factor-α (HIF-α) for polyubiquitination and proteasomal degradation in the 26S proteasome. During hypoxia, HIF-α is not targeted for degradation. Stabilized HIF-α proteins stimulate HOIL-1L gene transcription. This E3 ligase component targets the tumor suppressor PKCζ for its degradation by the 26S proteasome, thereby promoting tumor growth. HOIL-1L = heme-oxidized IRP2 ubiquitin ligase 1L; PKCζ = protein kinase Cζ; Ub = ubiquitin.
Paper: Decoding the Growth Advantage of Hypoxia-Sensitive Lung Cancer. Yuan Liu, et al. Am J Respir Crit Care Med. 2014 Sep 15;190(6):603-605. PMC4214116, F1
Pathway figure: A hypoxia-driven pathway for lung cancer
